(R)-pantothenate biosynthesis in Bacillus cereus (strain Q1)

Class: Cofactor biosynthesis

Sub-pathway: beta-alanine from L-aspartate
Step 1 of 1: Aspartate 1-decarboxylase, gene panD (BCQ_1610), UniProt B9IVR3, EC 4.1.1.11
  L-aspartate + H(+) = beta-alanine + CO2 [RHEA:19497]
  Cofactors: pyruvate
  Location: Cytoplasm
  Evidence for the pathway: by sequence model

Sub-pathway: (R)-pantothenate from (R)-pantoate and beta-alanine
Step 1 of 1: Pantothenate synthetase, gene panC (BCQ_1609), UniProt B9IVR2, EC 6.3.2.1
  (R)-pantoate + beta-alanine + ATP = (R)-pantothenate + AMP + diphosphate + H(+) [RHEA:10912]
  Location: Cytoplasm
  Function: Catalyzes the condensation of pantoate with beta-alanine in an ATP-dependent reaction via a pantoyl-adenylate intermediate.
  Evidence for the pathway: by sequence model
